Murein Recycling in Escherichia coli O127:H6 str. E2348/69
Subsystem of iE2348C_1286, a genome-scale metabolic model of Escherichia coli O127:H6 str. E2348/69. It holds 37 reactions and 28 genes.

- H2O + Two disacharide linked murein units, pentapeptide crosslinked tetrapeptide (A2pm->D-ala) (middle of chain) → Two linked disacharide pentapeptide and tetrapeptide murein units (uncrosslinked, middle of chain) in the periplasm. Murein D,D-endopeptidase (murein5px4p) (periplasm), encoded by E2348C_RS18575 or E2348C_RS13215 or E2348C_RS12205.
- H2O + Three disacharide linked murein units (tetrapeptide crosslinked tetrapeptide (A2pm->D-ala) & tetrapeptide corsslinked tetrapeptide (A2pm->D-ala)) (middle of chain) → Three disacharide linked murein units (tetrapeptide crosslinked tetrapeptide (A2pm->D-ala), one uncrosslinked tetrapaptide) (middle of chain) in the periplasm. Murein D,D-endopeptidase (murein4px4px4p) (periplasm), encoded by E2348C_RS18575 or E2348C_RS13215 or E2348C_RS12205.
- Three disacharide linked murein units (tetrapeptide crosslinked tetrapeptide (A2pm->D-ala), one uncrosslinked tetrapaptide) (middle of chain) → N-Acetyl-D-glucosamine(anhydrous)N-Acetylmuramyl-tetrapeptide + Two disacharide linked murein units, tetrapeptide corsslinked tetrapeptide (A2pm->D-ala) (middle of chain) in the periplasm. Murein lytic transglycosylase (murein4px4p4p) (periplasm), encoded by E2348C_RS15900 or emtA or E2348C_RS17240 or E2348C_RS15180 or E2348C_RS25290 or E2348C_RS16515.
- N-Acetyl-D-glucosamine(anhydrous)N-Acetylmuramyl-tetrapeptide + H2O → D-Alanine + N-Acetyl-D-glucosamine(anhydrous)N-Acetylmuramyl-tripeptide in the periplasm. N-Acetyl-D-glucosamine(anhydrous)N-Acetylmuramyl-tetrapeptide L,D-carboxypeptidase (periplasmic), no gene assigned.
- N-Acetyl-D-glucosamine(anhydrous)N-Acetylmuramyl-tripeptide + H2O → L-alanine-D-glutamate-meso-2,6-diaminoheptanedioate + N-Acetyl-D-glucosamine(anhydrous)N-Acetylmuramic acid in the periplasm. N-Acetyl-D-glucosamine(anhydrous)N-Acetylmuramyl-tripeptide amidase (periplasm), encoded by E2348C_RS14060 or amiC or E2348C_RS24190.
- L-alanine-D-glutamate-meso-2,6-diaminoheptanedioate [periplasm] + ATP [cytosol] + H2O [cytosol] → L-alanine-D-glutamate-meso-2,6-diaminoheptanedioate [cytosol] + ADP [cytosol] + H+ [cytosol] + Phosphate [cytosol]. Tripeptide (LalaDgluMdap) transport via ABC system (periplasm), encoded by E2348C_RS08100 and oppB and E2348C_RS07295 and E2348C_RS07300 and E2348C_RS07305.
- L-alanine-D-glutamate-meso-2,6-diaminoheptanedioate + H2O → Meso-2,6-Diaminoheptanedioate + L-alanine-D-glutamate in the cytosol. L-alanyl-gamma-D-glutamyl-meso-diaminopimelate hydrolase, encoded by E2348C_RS08075.
- L-alanine-D-glutamate ⇌ L-alanine-L-glutamate in the cytosol. L-alanyl-gamma-glutamate epimerase (EC 5.1.1.20), encoded by E2348C_RS08070.
- L-alanine-L-glutamate + H2O → L-Alanine + L-Glutamate in the cytosol. L-alanyl-gamma-L-glutamate peptidase (EC 3.4.13.18), encoded by E2348C_RS01220.
- L-alanine-D-glutamate-meso-2,6-diaminoheptanedioate + ATP + UDP-N-acetylmuramate → ADP + H+ + Phosphate + UDP-N-acetylmuramoyl-L-alanyl-D-gamma-glutamyl-meso-2,6-diaminopimelate in the cytosol. UDP-N-acetylmuramate:L-alanyl-gamma-D-glutamyl-meso-diaminopimelate ligase, encoded by E2348C_RS24540.
- N-Acetyl-D-glucosamine(anhydrous)N-Acetylmuramic acid [periplasm] + H+ [periplasm] → N-Acetyl-D-glucosamine(anhydrous)N-Acetylmuramic acid [cytosol] + H+ [cytosol]. GlcNAc-anhMurNAc transport in via proton symport (periplasm), encoded by E2348C_RS01930.
- N-Acetyl-D-glucosamine(anhydrous)N-Acetylmuramic acid + H2O → N-Acetyl-D-glucosamine + 1,6-anhydrous-N-Acetylmuramate in the cytosol. N-Acetyl-D-glucosamine(anhydrous)N-Acetylmuramyl beta -1,4-N-acetylglucosaminidase, encoded by E2348C_RS06390.
- N-Acetyl-D-glucosamine + ATP → N-Acetyl-D-glucosamine 6-phosphate + ADP + H+ in the cytosol. N-acetylglucosamine kinase (EC 2.7.1.59), encoded by E2348C_RS06450.
- 1,6-anhydrous-N-Acetylmuramate + ATP + H2O → N-acetylmuramate 6-phosphate + ADP + H+ in the cytosol. 1,6-anhydrous-N-Acetylmuramate kinase, encoded by E2348C_RS09235.
- N-Acetyl-D-glucosamine(anhydrous)N-Acetylmuramyl-tripeptide [periplasm] + H+ [periplasm] → N-Acetyl-D-glucosamine(anhydrous)N-Acetylmuramyl-tripeptide [cytosol] + H+ [cytosol]. GlcNAc-anhMurNAc tripeptide transport in via proton symport (periplasm), encoded by E2348C_RS01930.
- N-Acetyl-D-glucosamine(anhydrous)N-Acetylmuramyl-tripeptide + H2O → L-alanine-D-glutamate-meso-2,6-diaminoheptanedioate + N-Acetyl-D-glucosamine(anhydrous)N-Acetylmuramic acid in the cytosol. N-Acetyl-D-glucosamine(anhydrous)N-Acetylmuramyl-tripeptide amidase, encoded by E2348C_RS00585.
- N-Acetyl-D-glucosamine(anhydrous)N-Acetylmuramyl-tripeptide + H2O → N-Acetyl-D-glucosamine + 1,6-anhydrous-N-Acetylmuramyl-tripeptide in the cytosol. N-Acetyl-D-glucosamine(anhydrous)N-Acetylmuramyl-tripeptide beta -1,4-N-acetylglucosaminidase, encoded by E2348C_RS06390.
- 1,6-anhydrous-N-Acetylmuramyl-tripeptide + H2O → L-alanine-D-glutamate-meso-2,6-diaminoheptanedioate + 1,6-anhydrous-N-Acetylmuramate in the cytosol. Anhydrous-N-Acetylmuramyl-tripeptide amidase, encoded by E2348C_RS00585.
- N-Acetyl-D-glucosamine(anhydrous)N-Acetylmuramyl-tetrapeptide + H2O → L-alanine-D-glutamate-meso-2,6-diaminoheptanedioate-D-alanine + N-Acetyl-D-glucosamine(anhydrous)N-Acetylmuramic acid in the periplasm. N-Acetyl-D-glucosamine(anhydrous)N-Acetylmuramyl-tetrapeptide amidase (periplasm), encoded by E2348C_RS14060 or amiC or E2348C_RS24190.
- L-alanine-D-glutamate-meso-2,6-diaminoheptanedioate-D-alanine + H2O → L-alanine-D-glutamate-meso-2,6-diaminoheptanedioate + D-Alanine in the periplasm. Tetrapeptide L,D-carboxypeptidase (periplasm), no gene assigned.
- L-alanine-D-glutamate-meso-2,6-diaminoheptanedioate-D-alanine [periplasm] + ATP [cytosol] + H2O [cytosol] → L-alanine-D-glutamate-meso-2,6-diaminoheptanedioate-D-alanine [cytosol] + ADP [cytosol] + H+ [cytosol] + Phosphate [cytosol]. Tetrapeptide (LalaDgluMdapDala) transport via ABC system (periplasm), encoded by E2348C_RS07285 and oppB and E2348C_RS07295 and E2348C_RS07300 and E2348C_RS07305.
- L-alanine-D-glutamate-meso-2,6-diaminoheptanedioate-D-alanine + H2O → L-alanine-D-glutamate-meso-2,6-diaminoheptanedioate + D-Alanine in the cytosol. Tetrapeptide L,D-carboxypeptidase, encoded by E2348C_RS06980.
- L-alanine-D-glutamate-meso-2,6-diaminoheptanedioate-D-alanine + ATP + UDP-N-acetylmuramate → ADP + H+ + Phosphate + UDP-N-acetylmuramoyl-L-alanyl-D-gamma-glutamyl-meso-2,6-diaminopimelate-D-alanine in the cytosol. UDP-N-acetylmuramate:L-alanyl-gamma-D-glutamyl-meso-diaminopimelate-D-alanine ligase, encoded by E2348C_RS24540.
- H2O + UDP-N-acetylmuramoyl-L-alanyl-D-gamma-glutamyl-meso-2,6-diaminopimelate-D-alanine → D-Alanine + UDP-N-acetylmuramoyl-L-alanyl-D-gamma-glutamyl-meso-2,6-diaminopimelate in the cytosol. UDP-N-acetylmuramoyl-L-alanyl-D-gamma-glutamyl-meso-2,6-diaminopimelate-D-alanine L,D-carboxypeptidase, encoded by E2348C_RS06980.
- N-Acetyl-D-glucosamine(anhydrous)N-Acetylmuramyl-tetrapeptide [periplasm] + H+ [periplasm] → N-Acetyl-D-glucosamine(anhydrous)N-Acetylmuramyl-tetrapeptide [cytosol] + H+ [cytosol]. GlcNAc-anhMurNAc tetrapeptide transport in via proton symport (periplasm), encoded by E2348C_RS01930.
- N-Acetyl-D-glucosamine(anhydrous)N-Acetylmuramyl-tetrapeptide + H2O → D-Alanine + N-Acetyl-D-glucosamine(anhydrous)N-Acetylmuramyl-tripeptide in the cytosol. N-Acetyl-D-glucosamine(anhydrous)N-Acetylmuramyl-tetrapeptide L,D-carboxypeptidase, encoded by E2348C_RS06980.
- N-Acetyl-D-glucosamine(anhydrous)N-Acetylmuramyl-tetrapeptide + H2O → L-alanine-D-glutamate-meso-2,6-diaminoheptanedioate-D-alanine + N-Acetyl-D-glucosamine(anhydrous)N-Acetylmuramic acid in the cytosol. N-Acetyl-D-glucosamine(anhydrous)N-Acetylmuramyl-tetrapeptide amidase, encoded by E2348C_RS00585.
- N-Acetyl-D-glucosamine(anhydrous)N-Acetylmuramyl-tetrapeptide + H2O → N-Acetyl-D-glucosamine + 1,6-anhydrous-N-Acetylmuramyl-tetrapeptide in the cytosol. N-Acetyl-D-glucosamine(anhydrous)N-Acetylmuramyl-tetrapeptide beta -1,4-N-acetylglucosaminidase, encoded by E2348C_RS06390.
- 1,6-anhydrous-N-Acetylmuramyl-tetrapeptide + H2O → L-alanine-D-glutamate-meso-2,6-diaminoheptanedioate-D-alanine + 1,6-anhydrous-N-Acetylmuramate in the cytosol. Anhydrous-N-Acetylmuramyl-tetrapeptide amidase, encoded by E2348C_RS00585.
- 1,6-anhydrous-N-Acetylmuramyl-tetrapeptide + H2O → D-Alanine + 1,6-anhydrous-N-Acetylmuramyl-tripeptide in the cytosol. Anhydrous-N-Acetylmuramyl-tetrapeptide L,D-carboxypeptidase, encoded by E2348C_RS06980.
- H2O + Two disacharide linked murein units, tetrapeptide corsslinked tetrapeptide (A2pm->D-ala) (middle of chain) → Two linked disacharide tetrapeptide murein units (uncrosslinked, middle of chain) in the periplasm. Murein D,D-endopeptidase (murein4px4p) (periplasm), encoded by E2348C_RS18575 or E2348C_RS13215 or E2348C_RS12205.
- Two linked disacharide tetrapeptide murein units (uncrosslinked, middle of chain) → 2 N-Acetyl-D-glucosamine(anhydrous)N-Acetylmuramyl-tetrapeptide in the periplasm. Murein lytic transglycosylase (murein4p4p) (periplasm), encoded by E2348C_RS15180 or E2348C_RS17240 or E2348C_RS25290 or E2348C_RS16515 or E2348C_RS15900 or emtA.
- H2O + Two disacharide linked murein units, tripeptide crosslinked tetrapeptide (A2pm->D-ala) (middle of chain) → Two linked disacharide tetrapeptide and tripeptide murein units (uncrosslinked, middle of chain) in the periplasm. Murein D,D-endopeptidase (murein3px4p) (periplasm), encoded by E2348C_RS18575 or E2348C_RS13215 or E2348C_RS12205.
- Two linked disacharide tetrapeptide and tripeptide murein units (uncrosslinked, middle of chain) → N-Acetyl-D-glucosamine(anhydrous)N-Acetylmuramyl-tripeptide + N-Acetyl-D-glucosamine(anhydrous)N-Acetylmuramyl-tetrapeptide in the periplasm. Murein lytic transglycosylase (murein4p3p) (periplasm), encoded by emtA or E2348C_RS15180 or E2348C_RS17240 or E2348C_RS25290 or E2348C_RS16515 or E2348C_RS15900.
- H2O + Two disacharide linked murein units, tripeptide crosslinked tripeptide (A2pm->A2pm) (middle of chain) → Two linked disacharide tripeptide murein units (uncrosslinked, middle of chain) in the periplasm. Murein L,D-endopeptidase (murein3px3p) (periplasm), no gene assigned.
- Two linked disacharide tripeptide murein units (uncrosslinked, middle of chain) → 2 N-Acetyl-D-glucosamine(anhydrous)N-Acetylmuramyl-tripeptide in the periplasm. Murein lytic transglycosylase (murein3p3p) (periplasm), encoded by emtA or E2348C_RS17240 or E2348C_RS15180 or E2348C_RS25290 or E2348C_RS16515 or E2348C_RS15900.
- H2O + Two disacharide linked murein units, pentapeptide corsslinked tripeptide (A2pm->A2pm) (middle of chain) → Two linked disacharide pentapeptide and tripeptide murein units (uncrosslinked, middle of chain) in the periplasm. Murein L,D-endopeptidase (murein5px3p) (periplasm), no gene assigned.

Genes: E2348C_RS18575, E2348C_RS13215, E2348C_RS12205, E2348C_RS06450, E2348C_RS07285, oppB, E2348C_RS07295, E2348C_RS07300, E2348C_RS07305, E2348C_RS08100, E2348C_RS06980, E2348C_RS00585, E2348C_RS01930, E2348C_RS08070, E2348C_RS14060, amiC, E2348C_RS24190, E2348C_RS06390, E2348C_RS09235, E2348C_RS01220, E2348C_RS08075, E2348C_RS15180, E2348C_RS17240, E2348C_RS25290, E2348C_RS16515, E2348C_RS15900, emtA, E2348C_RS24540